MNXR163490: 3'-phosphoadenylyl-sulfate:12-hydroxyjasmonate sulfotransferase

Reaction: adenosine 3',5'-bisphosphate + 12-Sulfooxyjasmonate = 3'-phosphoadenylyl sulfate + H(+) + (1R,2R)-12-hydroxyjasmonate
Mass and charge balanced.
EC numbers: 2.8.2.39 (hydroxyjasmonate sulfotransferase)

The same reaction in each source database:
- KEGG R11796 (3'-phosphoadenylyl-sulfate:12-hydroxyjasmonate sulfotransferase): 3'-Phosphoadenylyl sulfate + 12-Hydroxyjasmonate <=> Adenosine 3',5'-bisphosphate + 12-Sulfooxyjasmonate
